# The Proton-Translocating Carotenoid Pigment, Zeaxanthin (Zeaxanthin) Family (TC 1.D.22)

Transporter Classification Database family. Class 1: Channels/Pores; subclass 1.D: Non-Ribosomally Synthesized Channels.

The polar carotenoid pigment zeaxanthin (beta,beta-carotene-3,3'-diol), incorporated into planar lipid membranes formed with diphytanoyl phosphatidylcholine, increases the specific electric resistance of the membrane. Zeaxanthin incorporated into the lipid membrane at 1 mol% has a very small effect on the overall membrane resistance but facilitates equilibration of the transmembrane proton gradient. The equilibration process may be associated with a symport/antiport activity or with a transmembrane transfer of the molecules of acid (Kupisz et al., 2008). Zeaxanthin spans the membrane and tends to have its two hydroxyl groups anchored in the opposite polar zones of the membrane. The polyene chains of carotenoids may be able to form weak hydrogen bonds with water molecules. Possible molecular mechanisms responsible for proton transport by polyenes are discussed, including direct involvement of the polyene chain in proton transfer and indirect effects of the pigment on the physical properties of the membrane (Kupisz et al., 2008).

The reaction catalyzed by zeaxanthin is: H+ (out) ⇌ H+ (in)